MIR504 (Homo sapiens): relations recorded in Comparative Toxicogenomics Database

MIR504 is affected by Resveratrol [PMID 22016468]; Silver [PMID 24974767]; beryllium sulfate [PMID 33197057]; progesterone [PMID 22950660].